shinorine biosynthesis (MetaCyc pathway; reactions matched in BKMS-react)

- L-serine-[L-seryl-carrier protein] ligase (EC 6.2.1.72) [Escherichia coli K-12 entF]; no enzyme assigned: ATP + L-serine = diphosphate + (L-seryl)adenylate
   note: natural substrates
   ids: MetaCyc ENTF-RXN; SABIO-RK 981; BRENDA BR53318
-  (EC 2.1.1): S-adenosyl-L-methionine + (R)-demethyl-4-deoxygadusol = S-adenosyl-L-homocysteine + (R)-4-deoxygadusol + H+
   note: natural substrates
   ids: MetaCyc RXN-17366
-  (EC 2.1.1): S-adenosyl-L-methionine + (S)-demethyl-4-deoxygadusol = S-adenosyl-L-homocysteine + (S)-4-deoxygadusol + H+
   note: natural substrates
   ids: MetaCyc RXN-17896
-  (EC 6.3.4): (S)-4-deoxygadusol + glycine + ATP = mycosporine glycine + ADP + phosphate + H+
   note: natural substrates
   ids: MetaCyc RXN-17368
- demethyl-4-deoxygadusol synthase (EC 4.2.3.154): alpha-D-sedoheptulopyranose 7-phosphate = (R)-demethyl-4-deoxygadusol + phosphate + H2O
   note: natural substrates
   ids: MetaCyc RXN-17372
- no enzyme assigned: mycosporine glycine + (L-seryl)adenylate = shinorine + AMP + H+
   note: natural substrates
   ids: MetaCyc RXN-17367
-  (EC SPONTANEOUS): (R)-4-deoxygadusol = (S)-4-deoxygadusol
   note: Even though this reaction appears like an epimerization reaction, it is actually a spontaneous tautomerization, resulting from the shifting of the double bond between the hydroxyl groups at positions 1 and 3, with concomitant shifting of the double bond within the ring |CITS: [25965179]|.; natural substrates
   ids: MetaCyc RXN-17370
-  (EC SPONTANEOUS): (R)-demethyl-4-deoxygadusol = (S)-demethyl-4-deoxygadusol
   note: Even though this reaction appears like an epimerization reaction, it is actually a spontaneous tautomerization, resulting from the shifting of the double bond between the hydroxyl groups at positions 1 and 3, with concomitant shifting of the double bond within the ring |CITS: [25965179]|.; natural substrates
   ids: MetaCyc RXN-17895
Gene names in square brackets are Swiss-Prot proteins with that EC number.